trans, trans-farnesyl pyrophosphate biosynthesis

Organisms with evidence: Homo sapiens, Saccharomyces cerevisiae, Escherichia coli, Methanothermobacter marburgensis, Arabidopsis thaliana, Arabidopsis thaliana, Ginkgo biloba
Source: PlantCyc 17.0

Identifier: PWY-5123
Pathway class: All-Trans-Farnesyl-PP-Biosynthesis
Part of: superpathway of ergosterol biosynthesis II; taxadiene biosynthesis (engineered); superpathway of geranylgeranyl pyrophosphate biosynthesis II (via MEP); superpathway of geranylgeranylpyrophosphate biosynthesis I (via mevalonate)
Expected taxonomic range: Eukaryota; Bacteria
References: PMID 7858223, 8631820

Summary:
General Information: Farnesyl pyrophosphate (FPP) is a crucial compound involved in the biosynthesis of a variety of terpenoids including sesquiterpenoids and sterols. Moreover, FPP is also used in posttranslational modifications of proteins (farnesylation) which is believed to act as a membrane attachment device. The biosynthesis of FPP is largely thought to occur in the cytosol where sesquiterpenoids and sterols are produced. This cytosolic FPP is synthesized from the condensation of DMAPP (dimethylallyl pyrophosphate) and two molecules of IPP (isopentenyl pyrophosphate) originating from the mevalonate pathway I (eukaryotes and bacteria) [PMID 16179482, 11289612]. However, FPP is also found in other plant organelles (plastids and mitochondria [PMID 14630967, 16179482]) where IPP and DMAPP may also originate from the methylerythritol phosphate pathway I instead of the mevalonate pathway. The synthesis of FPP is the result of two head-to-tail condensation reactions: first GPP (geranyl pyrophosphate) is formed from the condensation of DMAPP and IPP; another IPP molecule is then added to form FPP.

Reaction steps:
1. prenyl pyrophosphate + 3-methylbut-3-en-1-yl pyrophosphate => geranyl pyrophosphate + pyrophosphate (EC 2.5.1.1; GPPSYN-RXN)
   enzyme: dimethylallyltranstransferase [Arabidopsis thaliana], encoded by FPS1 (AT5G47770); evidence: PMID 8631820, 7858223. Note: The Arabidopsis thaliana gene FPS1 was shown to complement the mutant phenotype of the Saccharomyces cerevisiae mutant strain CC25 which bears a leaky mutation (erg20) preventing the condensation of GPP with IPP to form FPP, resulting in a lethal phenotype. The complementation experiment therefore demonstrates the ability of FPS to catalyze the conversion of GPP into FPP. Moreover, the Arabidopsis gene was also able to complement another S. cerevisiae mutant strain (DD163) where the FPP synthase gene was fully disrupted, showing that the FPS1 catalyzes both IPP condensation steps.
   enzyme: geranylpyrophosphate synthase [Arabidopsis thaliana], encoded by GPPS (AT2G34630); evidence: PMID 11069698. Note: The Arabidopsis thaliana protein encoded by the GPPS gene was expressed in E. coli. Extracts of the bacteria recombinantly expressing the heterologous protein were shown to catalyze the condensation of DMAPP and IPP into GPP. The protein fused to the reporter GFP was shown to localize in the chloroplasts of Arabidopsis leaves. The enzyme was not able to accept any other allylic diphosphate substrates (GPP, FPP, GGPP) for prenyl condensation.
   enzyme: geranyl pyrophosphate synthase [Capsicum annuum], encoded by GGPS1-C; located in plastid; evidence: PMID 1303794, 7888631. Note: The enzyme was isolated by affinity chromatography and purified to homogeneity from Capsicum chromoplasts. It is a homodimeric enzyme. In chromoplasts, this protein behaves as an integral component of the phytoene synthase complex involved in superpathway of carotenoid biosynthesis in plants. The enzyme is devoid of isopentenyl pyrophosphate isomerase activity.
   enzyme: Z,Z-farnesyl pyrophosphate synthase [Solanum habrochaites], encoded by zFPS; evidence: PMID 19155349. Note: A cDNA clone was isolated from the glandular trichomes of Wild tomato Solanum habrochaites. The cDNA encodes a protein that can catalyze the conversion of 3-methylbut-3-en-1-yl pyrophosphate and prenyl pyrophosphate into (2Z,6Z)-farnesyl pyrophosphate. This gene bears homology to kaurene synthases and co-segrgates with SBS (santalene and bergamotene synthase). It is specifically expressed in the trichomes.
   enzyme: geranyl diphosphate synthase [Clarkia breweri], encoded by G-15940; evidence: PMID 11848932, 15031409. Note: GPP synthase (GPPS) catalyzes the synthesis of the C10 monoterpene geranyl diphosphate (GPP) from the C5 compounds isopentenyl diphosphate and dimethylallyl diphosphate. Clarkia breweri has a floral scent rich in monoterpenes and possesses a heterodimeric GPPS similar to the one reported from Mentha x piperita (peppermint). A cDNA encoding the small subunit of the enzyme was isolated from Clarkia breweri and shown to have 45% amino acid sequence identity to the Mentha x piperita GPPS small subunit. The Clarkia breweri small subunit was coexpressed with the large subunit from Mentha x piperita and had geranyl diphosphate synthase activity.
   enzyme: geranyl pyrophosphate synthase [Hevea brasiliensis], encoded by hbgg; evidence: PMID 12531482. Note: A cDNA of Hevea brasiliensis (hggp) was shown to encode for a protein with geranylgeranyl diphosphate synthase activity (GGPP synthase). The protein, expressed in E.coli and purified, has a broad pH profile with a wide optimum range around 8-9. The enzyme is inactive when assayed in metal-free buffer, and the activity is recovered upon addition of Mg2+ or Mn2+ to the reaction mixture (optima: 5 mM and 0.1 mM, respectively). The enzyme is predicted to be targeted to the chloroplast although this assertion has not been experimentally verified.
   enzyme: geranyl pyrophosphate synthase [Mentha x piperita], gene not recorded; inhibited by alendronate, pamidronate, zoledronate (competitive), herbicide 14A, minodronate (competitive), risedronate; evidence: PMID 11733504, 10557273, 14725857. Note: A protein complex with geranylpyrophosphate synthase (GPPS) activity isolated from peppermint (Mentha x piperita) is composed of two subunits: a large subunit resembling geranylgeranyl pyrophosphate synthases, and a small subunit that does not resemble any known prenyltransferases. Neither subunit is active in prenyltransfer catalysis when expressed alone ). The complex was inactive with GPP or farnesyl pyrophosphate (FPP) as cosubstrates and was therefore devoid of FPP and GGPP synthase activity. Although the complex was initially characterized as a heterodimer, a recent study has shown that most (~ 70%) of the catalytic activity coelutes with a heterotetramer (dimer of the heterodimeric form) whilst the heterodimer accounts for the remaining activity (~ 30%). A number of hybrid complexes were generated using the small subunit of GPPS with geranylgeranyldiphosphate synthases from Taxus Canadensis and Abies grandis (which normally forms homodimers). In both cases, the presence of the GPPS small subunit conferred the ability to the hybrid complexes to catalyze mostly the production of GPP from DMAPP and IPP, suggesting that the small subunit serves to bind to and constrict the GGPPS active site cavity, thereby restricting the ability to conduct elongation beyond the C10 stage.
   enzyme: dimethylallyltranstransferase [Artemisia annua], encoded by FPS1. Note: Catalyzes the sequential condensation of isopentenyl pyrophosphate with dimethylallyl pyrophosphate to form geranylpyrophosphate which leads to the final product farnesyl pyrophosphate.
   enzyme: dimethylallyltranstransferase [Arabidopsis thaliana], encoded by FPS2 (AT4G17190); evidence: PMID 8631820
2. geranyl pyrophosphate + 3-methylbut-3-en-1-yl pyrophosphate => (2E,6E)-farnesyl pyrophosphate + pyrophosphate (EC 2.5.1.10; FPPSYN-RXN)
   enzyme: geranyltranstransferase [Arabidopsis thaliana], encoded by FPS1 (AT5G47770); evidence: PMID 8631820, 7858223. Note: The Arabidopsis thaliana gene FPS1 was shown to complement the mutant phenotype of the Saccharomyces cerevisiae mutant strain CC25 which bears a leaky mutation (erg20) preventing the condensation of GPP with IPP to form FPP, resulting in a lethal phenotype. The complementation experiment therefore demonstrates the ability of FPS to catalyze the conversion of GPP into FPP. Moreover, the Arabidopsis gene was also able to complement another S. cerevisiae mutant strain (DD163) where the FPP synthase gene was fully disrupted, showing that the FPS1 catalyzes both IPP condensation steps.
   enzyme: farnesyl pyrophosphate synthase [Capsicum annuum], encoded by GGPS1-C; located in plastid; evidence: PMID 1303794, 7888631. Note: The enzyme was isolated by affinity chromatography and purified to homogeneity from Capsicum chromoplasts. It is a homodimeric enzyme. In chromoplasts, this protein behaves as an integral component of the phytoene synthase complex involved in superpathway of carotenoid biosynthesis in plants. The enzyme is devoid of isopentenyl pyrophosphate isomerase activity.
   enzyme: farnesyl diphosphate synthase [Solanum lycopersicum], encoded by LeFPS1 (SGN-U313326); evidence: PMID 10938353. Note: A cDNA was isolated from young tomato (Solanum lycopersicum) fruits. The cDNA was cloned and expressed in Escherichia coli where it was tested for farnesyl pyrophosphate synthetase activity in the prescence of geranyl diphosphate and isopentenyl diphosphate. The enzyme catalyzed the formation of farnesol. The molecular weight was determined at 39 kDa. This enzyme is involved in sterol and sesuiterperpene synthesis.
   enzyme: farnesyl diphosphate synthase [Ginkgo biloba], encoded by FPS; evidence: PMID 15528989. Note: The Ginkgo biloba gene FPS was shown to complement the mutant phenotype of the Saccharomyces cerevisiae mutant strain CC25 which bears a leaky mutation (erg20) preventing the condensation of GPP with IPP to form FPP, resulting in a lethal phenotype. The complementation experiment therefore demonstrates the ability of FPS to catalyze the conversion of GPP into FPP. Although it is postulated that the enzyme also catalyzes EC reaction 2.5.1.1, this has not been experimentally proven. The protein was postulated to be cytosolic.
   enzyme: farnesyl pyrophosphate synthase [Hevea brasiliensis], encoded by hbgg; evidence: PMID 12531482. Note: A cDNA of Hevea brasiliensis (hggp) was shown to encode for a protein with geranylgeranyl diphosphate synthase activity (GGPP synthase). The protein, expressed in E.coli and purified, has a broad pH profile with a wide optimum range around 8-9. The enzyme is inactive when assayed in metal-free buffer, and the activity is recovered upon addition of Mg2+ or Mn2+ to the reaction mixture (optima: 5 mM and 0.1 mM, respectively). The enzyme is predicted to be targeted to the chloroplast although this assertion has not been experimentally verified.
   enzyme: geranyltranstransferase [Arabidopsis thaliana], encoded by FPS2 (AT4G17190); evidence: PMID 8631820

Genes (9): FPS1, GPPS, GGPS1-C, zFPS, G-15940, hbgg, FPS2, LeFPS1, FPS
